A lipid-related gene of Homo sapiens (LIPID MAPS Proteome Database).

EC Number: 2.7.7.41
Summary: Breakdown products of phosphoinositides are ubiquitous second messengers that function downstream of many G protein-coupled receptors and tyrosine kinases regulating cell growth, calcium metabolism, and protein kinase C activity. This gene encodes an enzyme which regulates the amount of phosphatidylinositol available for signaling by catalyzing the conversion of phosphatidic acid to CDP-diacylglycerol. This enzyme is an integral membrane protein localized to two subcellular domains, the matrix side of the inner mitochondrial membrane where it is thought to be involved in the synthesis of phosphatidylglycerol and cardiolipin and the cytoplasmic side of the endoplasmic reticulum where it functions in phosphatidylinositol biosynthesis. Two genes encoding this enzyme have been identified in humans, one mapping to human chromosome 4q21 and a second to 20p13. [provided by RefSeq, Jul 2008]
Catalytic Activity: CTP + phosphatidate = diphosphate + CDP- diacylglycerol.
Cofactor: Name=Mg(2+); Xref=ChEBI
Function: Provides CDP-diacylglycerol, an important precursor for the synthesis of phosphatidylinositol (PtdIns), phosphatidylglycerol, and cardiolipin. Overexpression may amplify cellular signaling responses from cytokines. May also play an important role in the signal transduction mechanism of retina and neural cells.
Pathway: Phospholipid metabolism; CDP-diacylglycerol biosynthesis; CDP-diacylglycerol from sn-glycerol 3-phosphate: step 3/3.
Similarity: Belongs to the CDS family.
Subcellular Location: Endoplasmic reticulum membrane {ECO
Subunit: Interacts with FOS; this interaction may enhance catalytic activity.
Tissue Specificity: Expressed in adult tissues such as placenta, brain, small intestine, ovary, testis and prostate. Highly expressed in fetal kidney, lung and brain. Lower level in fetal liver.
KEGG pathways: Glycerophospholipid metabolism
BioCyc pathways: CDP-diacylglycerol biosynthesis I
Reactome pathways: Glycerophospholipid biosynthesis; Synthesis of PI
GO function: diacylglycerol cholinephosphotransferase activity (NAS); phosphatidate cytidylyltransferase activity (IDA)
GO process: CDP-choline pathway (NAS); CDP-diacylglycerol biosynthetic process (IDA); glycerophospholipid biosynthetic process (TAS); phosphatidylinositol biosynthetic process (IDA); phospholipid metabolic process (TAS); phototransduction (NAS); signal transduction (NAS); small molecule metabolic process (TAS)
GO component: endoplasmic reticulum (ISS); endoplasmic reticulum membrane (ISS); integral component of membrane (IEA)
Domains: Phosphatidate cytidylyltransferase; Phosphatidate cytidylyltransferase, eukaryota

This is CDS1, CDP-diacylglycerol synthase (phosphatidate cytidylyltransferase) 1 (Homo sapiens).